Riboflavin biosynthesis in Clavibacter michiganensis subsp. michiganensis (strain NCPPB 382)

Class: Cofactor biosynthesis

Sub-pathway: riboflavin from 2-hydroxy-3-oxobutyl phosphate and 5-amino-6-(D-ribitylamino)uracil
Step 1 of 2: 6,7-dimethyl-8-ribityllumazine synthase, gene ribH (CMM_0960), UniProt A5CPK0, EC 2.5.1.78
  (2S)-2-hydroxy-3-oxobutyl phosphate + 5-amino-6-(D-ribitylamino)uracil = 6,7-dimethyl-8-(1-D-ribityl)lumazine + phosphate + 2 H2O + H(+) [RHEA:26152]
  Function: Catalyzes the formation of 6,7-dimethyl-8-ribityllumazine by condensation of 5-amino-6-(D-ribitylamino)uracil with 3,4-dihydroxy-2-butanone 4-phosphate. This is the penultimate step in the biosynthesis of riboflavin.
  Evidence for the pathway: by sequence model
